Caption: Regulation of NPR1 phosphorylation by the rapamycin-sensitive TOR signaling pathway. (A) Under good nutrient conditions, TOR promotes the association of TAP42 and SIT4, thereby inactivating the phosphatase activity of SIT4. NPR1 is, therefore, maintained in a highly phosphorylated state. (B) Rapamycin treatment leads to inactivation of TOR and to dissociation of the regulatory subunit TAP42 from SIT4. In turn, activated SIT4 dephosphorylates NPR1. Arrows indicate activation; bars indicate inhibition.
Paper: Quantitation of changes in protein phosphorylation: A simple method based on stable isotope labeling and mass spectrometry. Débora Bonenfant, et al. Proc Natl Acad Sci U S A. 2003 Feb 4;100(3):880-885. PMC298695, F1
Pathway figure: Regulation of NPR1 phosphorylation by the rapamycin-sensitive TOR signaling pathway
